Kinetic measurements of one enzymatic reaction
Homo sapiens: glutathione transferase (EC 2.5.1.18), HPGDS (O60760). Source: Mammalian class Sigma glutathione S-transferases: catalytic properties and tissue-specific expression of human and rat GSH-dependent prostaglandin D2 synthases (PMID 11672424).
  - forward direction; tissue placenta
Rattus norvegicus: glutathione transferase (EC 2.5.1.18), Hpgds (O35543). Source: Mammalian class Sigma glutathione S-transferases: catalytic properties and tissue-specific expression of human and rat GSH-dependent prostaglandin D2 synthases (PMID 11672424).
  - forward direction; tissue spleen; specific enz. activity 0.00017 ± 1.833e-05 mol s^-1 g^-1

Reaction: Reduced glutathione + Allyl isothiocyanate <-> S-(N-Allylthiocarbamoyl)glutathione (SABIO-RK)
MetaNetX Reaction: MNXR132083